Sedoheptulose 1,7-bisphosphatase (SHB17, YKR043C, UniProt P36136)

Organism: Saccharomyces cerevisiae S288C
EC: 3.1.3.37
General function: ribosome biogenesis
Specific function: Sedoheptulose 1,7-bisphosphatase involved in riboneogenesis. Dephosphorylates sedoheptulose 1,7-bisphosphate (SBP), which is converted via the non-oxidative pentose phosphate pathway to ribose-5-phosphate. Has a fructose 1,6-bisphosphatase activity in vitro, but this is probably not biologically relevant, since deletion does not affect fructose 1,6-biphosphate (FBP) levels.

Metabolites:
D-Sedoheptulose 7-phosphate; sedoheptulose 1,7-bisphosphate; water; phosphate

Gene Ontology:
Function: oxidoreductase activity; cytosol; nucleus; ribosome biogenesis; sedoheptulose-bisphosphatase activity; carbohydrate metabolic process; ribose phosphate biosynthetic process